# FAS-TNFSF13 complex

Organism: Homo sapiens
Source: CORUM
Cell line: colonic epithelial cells
Purification: coimmunoprecipitation
Reference: PMID 39386555

TNFSF13 binds to the FAS receptor in colonic epithelial cells and augments the balance of apoptosis and proliferation through FAS-apoptosis pathway.

Subunits (2):
- TNFSF13 (TNF superfamily member 13): Tumor necrosis factor ligand superfamily member 13
- FAS (Fas cell surface death receptor): Tumor necrosis factor receptor superfamily member 6

Synonyms: APRIL-FAS complex
Functions: tumor necrosis factor receptor activity; tumor necrosis factor-mediated signaling pathway; regulation of apoptotic process; regulation of B cell differentiation
Disease: A homozygous frameshift mutation in TNFSF13 has been described in a patient with common variable immunodeficiency harboring. The mutation resulted in the absence of plasmablasts and increased marginal zone B cells with a normal number of B cells in blood (PMID: 32298700). In a patient with severe colonic infantile onset IBD a de novo heterozygous frameshift mutation in TNFSF13 gene has been identified (PMID: 39386555).
